Drug: Drozitumab (USAN/INN)
KEGG drug D09888

Properties:
- Formula: C6334H9792N1700O2000S42
- Exact mass: 143014.5048
- Mol weight: 143102.52
- Type: Peptide Monoclonal antibody
- Sequence: (Heavy chain) EVQLVQSGGG VERPGGSLRL SCAASGFTFD DYAMSWVRQA PGKGLEWVSG INWQGGSTGY ADSVKGRVTI SRDNAKNSLY LQMNSLRAED TAVYYCAKIL GAGRGWYFDY WGKGTTVTVS SASTKGPSVF PLAPSSKSTS GGTAALGCLV KDYFPEPVTV SWNSGALTSG VHTFPAVLQS SGLYSLSSVV TVPSSSLGTQ TYICNVNHKP SNTKVDKKVE PKSCDKTHTC PPCPAPELLG GPSVFLFPPK PKDTLMISRT PEVTCVVVDV SHEDPEVKFN WYVDGVEVHN AKTKPREEQY NSTYRVVSVL TVLHQDWLNG KEYKCKVSNK ALPAPIEKTI SKAKGQPREP QVYTLPPSRE EMTKNQVSLT CLVKGFYPSD IAVEWESNGQ PENNYKTTPP VLDSDGSFFL YSKLTVDKSR WQQGNVFSCS VMHEALHNHY TQKSLSLSPG K (Light chain) SELTQDPAVS VALGQTVRIT CSGDSLRSYY ASWYQQKPGQ APVLVIYGAN NRPSGIPDRF SGSSSGNTAS LTITGAQAED EADYYCNSAD SSGNHVVFGG GTKLTVLGQP KAAPSVTLFP PSSEELQANK ATLVCLISDF YPGAVTVAWK ADSSPVKAGV ETTTPSKQSN NKYAASSYLS LTPEQWKSHK SYSCQVTHEG STVEKTVAPT ECS (Disulfide bridge: H22-H96, H148-H204, H265-H325, H371-H429, H230-H'230, H233-H'233, L21-L86, L135-L194, H224-L212)

Efficacy:
- Antineoplastic, Anti-TRAIL receptor 2 antibody

Targets:
- TNFRSF10B (TRAILR2, CD262)

Pathways of the targets:
- Cytokine-cytokine receptor interaction (hsa04060)
- p53 signaling pathway (hsa04115)
- Apoptosis (hsa04210)

Classification:
- Target-based classification of drugs > Cytokines and receptors > Cytokine receptors > Tumor necrosis factor receptors > TNFRSF10B (TRAILR2, CD262)

Cross-references:
- CAS: 912628-39-8
- PubChem: 124490605
